phosphorus chloride
Mus musculus, Comparative Toxicogenomics Database, MeSH C043693

Phosphorus chloride results in decreased activity of protein:
- Ache (PMID 12641435)
